# HEXIM1-DNA-PK-paraspeckle components-ribonucleoprotein complex

Organism: Homo sapiens
Source: CORUM
Cell line: HeLa S3 cells
Purification: anti tag coimmunoprecipitation; tandem affinity purification
Reference: PMID 28712728

HEXIM1 interacts with the long non-coding RNA NEAT1 to create the necessary platform for the assembly of the HDP-RNP (PMID:28712728).

Subunits (9):
- HEXIM1 (HEXIM P-TEFb complex subunit 1): Protein HEXIM1
- MATR3 (matrin 3): Matrin-3
- NONO (non-POU domain containing octamer binding): Non-POU domain-containing octamer-binding protein
- PRKDC (protein kinase, DNA-activated, catalytic subunit): DNA-dependent protein kinase catalytic subunit
- PSPC1 (paraspeckle component 1): Paraspeckle component 1
- RBM14 (RNA binding motif protein 14): RNA-binding protein 14
- SFPQ (splicing factor proline and glutamine rich): Splicing factor, proline- and glutamine-rich
- XRCC5 (X-ray repair cross complementing 5): X-ray repair cross-complementing protein 5
- XRCC6 (X-ray repair cross complementing 6): X-ray repair cross-complementing protein 6

Synonyms: HDP-RNP complex
Functions: nucleus; regulation of innate immune response
